Schitoviridae DNA polymerase
KEGG ortholog K26706
Symbol: pol

Functional classification:
KEGG Orthology (KO) > Not Included in Pathway or Brite > Unclassified: genetic information processing > Viral proteins
